MNXR160766: Phosphatidylinositol 3-kinase (16:0/16:1(9Z))

Reaction: Phosphatidylinositol(16:0/16:1(9Z)) + ATP = 1-Phosphatidyl-1D-myo-inositol 3-phosphate(16:0/16:1(9Z)) + ADP
Not balanced or not checked.
Compounds:
- Phosphatidylinositol(16:0/16:1(9Z)) (MNXM1093609; biggM:pail1601619Z)
- ATP (MNXM3; chebi:30616), C10H12N5O13P3, charge -4, SMILES NC1=NC=NC2=C1N=CN2[C@@H]1O[C@H](COP(=O)([O-])OP(=O)([O-])OP(=O)([O-])[O-])[C@@H](O)[C@H]1O
- 1-Phosphatidyl-1D-myo-inositol 3-phosphate(16:0/16:1(9Z)) (MNXM1093629; biggM:pail3p1601619Z)
- ADP (MNXM40333; chebi:456216), C10H12N5O10P2, charge -3, SMILES NC1=NC=NC2=C1N=CN2[C@@H]1O[C@H](COP(=O)([O-])OP(=O)([O-])[O-])[C@@H](O)[C@H]1O

The same reaction in each source database:
- BiGG PIP3K_PALM_HDE_c (Phosphatidylinositol 3-kinase (16:0/16:1(9Z))): ADP C10H12N5O10P2 + H+ + 1-Phosphatidyl-1D-myo-inositol 3-phosphate(16:0/16:1(9Z)) = ATP C10H12N5O13P3 + Phosphatidylinositol(16:0/16:1(9Z))
